# Stk4 (serine/threonine kinase 4)

Organism: Mus musculus
Source: PhosphoSitePlus kinase-substrate dataset
Notation: residue and position, then seven residues on each side, with modifiable residues in lower case

Substrates (6):
- Lcp1 (lymphocyte cytosolic protein 1): T89 KSTEVAKtFRKAINK (in vivo and in vitro, human kinase)
- Nfkbia (nuclear factor of kappa light polypeptide gene enhancer in B cells inhibitor, alpha): S32 LVDDRHDsGLDsMKD (in vitro); S36 RHDsGLDsMKDEEYE (in vitro)
- Bcl2l1 (BCL2-like 1): S14 ELVVDFLsYKLSQKG in BH4 (in vivo and in vitro, human kinase)
- Stk4 (serine/threonine kinase 4): T387 tMKRRDEtMQPAKPS (in vitro); T177 VAGQLTDtMAKRNtV in Pkinase (in vitro); T183 DtMAKRNtVIGTPFW in Pkinase (in vitro); S327 sEEDEMDsGtMVRAA (in vitro, human kinase)
- Yap1 (yes-associated protein 1): S112 PQHVRAHssPAsLQL (in vivo, human kinase)
- Map1lc3b (microtubule-associated protein 1 light chain 3 beta): T50 QLPVLDktkFLVPDH in ATG8 (in vivo and in vitro, human kinase)
